MNXR197807: mannitol 2-dehydrogenase (NADP(+))

Reaction: D-mannitol (MNXM1104590) + NADP(+) (MNXM5) = keto-D-fructose (MNXM1363863) + H(+) (MNXM1) + NADPH (MNXM738702)
Mass and charge balanced.
Compounds:
- D-mannitol (MNXM1104590; chebi:16899), C6H14O6, charge 0, SMILES OC[C@@H](O)[C@@H](O)[C@H](O)[C@H](O)CO
- NADP(+) (MNXM5; chebi:58349), C21H25N7O17P3, charge -3, SMILES NC(=O)C1=CC=C[N+]([C@@H]2O[C@H](COP(=O)([O-])OP(=O)([O-])OC[C@H]3O[C@@H](N4C=NC5=C4N=CN=C5N)[C@H](OP(=O)([O-])[O-])[C@@H]3O)[C@@H](O)[C@H]2O)=C1
- keto-D-fructose (MNXM1363863; chebi:48095), C6H12O6, charge 0, SMILES O=C(CO)[C@@H](O)[C@H](O)[C@H](O)CO
- H(+) (MNXM1; mnx:PROTON), H, charge 1, SMILES [H+]
- NADPH (MNXM738702; chebi:57783), C21H26N7O17P3, charge -4, SMILES NC(=O)C1=CN([C@@H]2O[C@H](COP(=O)([O-])OP(=O)([O-])OC[C@H]3O[C@@H](N4C=NC5=C4N=CN=C5N)[C@H](OP(=O)([O-])[O-])[C@@H]3O)[C@@H](O)[C@H]2O)C=CC1
EC numbers: 1.1.1.138 (mannitol 2-dehydrogenase (NADP(+))); 1.1.1.21 (aldose reductase); 1.1.1.287 (D-arabinitol dehydrogenase (NADP(+))); 1.1.1.67 (mannitol 2-dehydrogenase)

The same reaction in each source database:
- MetaCyc MANNITOL-2-DEHYDROGENASE-NADP+-RXN: D-mannitol + NADP+ = keto-D-fructose + NADPH + H+
- SABIO-RK 1201: NADP+ + D-Mannitol = H+ + NADPH + D-Fructose
- SABIO-RK 6524: NADP+ + Mannitol = H+ + NADPH + D-Fructose
